An enzyme

Reaction
* (R)-2,3-dihydroxypropane-1-sulfonate + 2 NAD+ + H2O = (R)-3-sulfolactate + 2 NADH + 2 H+

Reactions in KEGG
* (R)-2,3-Dihydroxypropane-1-sulfonate + 2 NAD+ + H2O <=> (2R)-3-Sulfolactate + 2 NADH + 2 H+ (R09545)

Substrates
* (R)-2,3-dihydroxypropane-1-sulfonate; NAD+; H2O

Products
* (R)-3-sulfolactate; NADH; H+

Pathways
* Sulfoquinovose metabolism (ec00566)
* Metabolic pathways (ec01100)

Name of this enzyme: sulfopropanediol 3-dehydrogenase
EC 1.1.1.308
Class: Oxidoreductases > Acting on the CH-OH group of donors > With NAD+ or NADP+ as acceptor
Systematic name: (R)-2,3-dihydroxypropane-1-sulfonate:NAD+ 3-oxidoreductase
Also called: DHPS 3-dehydrogenase (sulfolactate forming); 2,3-dihydroxypropane-1-sulfonate 3-dehydrogenase (sulfolactate forming); dihydroxypropanesulfonate 3-dehydrogenase; hpsN (gene name)

Comment
* The enzyme is involved in degradation of (R)-2,3-dihydroxypropanesulfonate.

Orthologs
* sulfopropanediol 3-dehydrogenase (hpsN, K15509)

History
* EC 1.1.1.308 created 2011

References
* Mayer J et al. 2,3-Dihydroxypropane-1-sulfonate degraded by Cupriavidus pinatubonensis JMP134: purification of dihydroxypropanesulfonate 3-dehydrogenase. Microbiology 156:1556-64 (2010) PMID:20150239
